Organism: Clostridium botulinum (strain Kyoto / Type A2)

Sub-pathway: AMP from ADP
Step 1 of 1: Adenylate kinase, gene adk (CLM_3927), UniProt C1FMT0, EC 2.7.4.3
  AMP + ATP = 2 ADP [RHEA:12973]
  Location: Cytoplasm
  Evidence for the pathway: by sequence model

Pathway: AMP biosynthesis via salvage pathway (purine metabolism) in Clostridium botulinum (strain Kyoto / Type A2).
